One subsystem of iG2583_1286, a genome-scale metabolic model of Escherichia coli O55:H7 str. CB9615: 52 reactions and 14 genes.

1. Acyl-CoA dehydrogenase (butanoyl-CoA), EC 1.3.99.3, 1.3.8.1, 1.3.99.-, 1.3.3.6, 1.3.8.7
   Butanoyl-CoA + FAD ⇌ Crotonoyl-CoA + FADH2  (cytosol)
   Genes: fadE [G2583_0257]

2. 3-hydroxyacyl-CoA dehydratase (3-hydroxybutanoyl-CoA), EC 4.2.1.150, 4.2.1.17, 4.2.1.55
   (S)-3-Hydroxybutanoyl-CoA ⇌ Crotonoyl-CoA + H2O  (cytosol)
   Genes: fadB [G2583_4644] or fadJ [G2583_2877]

3. Acyl-CoA dehydrogenase (hexanoyl-CoA), EC 1.3.99.3
   FAD + Hexanoyl-CoA (n-C6:0CoA) ⇌ FADH2 + Trans-Hex-2-enoyl-CoA  (cytosol)
   Genes: fadE [G2583_0257]

4. 3-hydroxyacyl-CoA dehydratase (3-hydroxyhexanoyl-CoA), EC 4.2.1.17, 4.2.1.74
   (S)-3-Hydroxyhexanoyl-CoA ⇌ H2O + Trans-Hex-2-enoyl-CoA  (cytosol)
   Genes: fadB [G2583_4644] or fadJ [G2583_2877]

5. Acyl-CoA dehydrogenase (octanoyl-CoA), EC 1.3.99.3, 1.3.99.-, 1.3.3.6, 1.3.8.8, 1.3.8.7
   FAD + Octanoyl-CoA (n-C8:0CoA) ⇌ FADH2 + Trans-Oct-2-enoyl-CoA  (cytosol)
   Genes: fadE [G2583_0257]

6. 3-hydroxyacyl-CoA dehydratase (3-hydroxyoctanoyl-CoA), EC 4.2.1.17, 4.2.1.74
   (S)-3-Hydroxyoctanoyl-CoA ⇌ H2O + Trans-Oct-2-enoyl-CoA  (cytosol)
   Genes: fadB [G2583_4644] or fadJ [G2583_2877]

7. Acyl-CoA dehydrogenase (decanoyl-CoA), EC 1.3.99.3
   Decanoyl-CoA (n-C10:0CoA) + FAD ⇌ Trans-Dec-2-enoyl-CoA + FADH2  (cytosol)
   Genes: fadE [G2583_0257]

8. 3-hydroxyacyl-CoA dehydratase (3-hydroxydecanoyl-CoA), EC 4.2.1.17, 4.2.1.74
   (S)-3-Hydroxydecanoyl-CoA ⇌ Trans-Dec-2-enoyl-CoA + H2O  (cytosol)
   Genes: fadB [G2583_4644] or fadJ [G2583_2877]

9. Acyl-CoA dehydrogenase (dodecanoyl-CoA), EC 1.3.99.3, 1.3.99.-, 1.3.3.6, 1.3.8.8, 1.3.8.7
   Dodecanoyl-CoA (n-C12:0CoA) + FAD ⇌ Trans-Dodec-2-enoyl-CoA + FADH2  (cytosol)
   Genes: fadE [G2583_0257]

10. 3-hydroxyacyl-CoA dehydratase (3-hydroxydodecanoyl-CoA), EC 4.2.1.17, 4.2.1.74
   (S)-3-Hydroxydodecanoyl-CoA ⇌ Trans-Dodec-2-enoyl-CoA + H2O  (cytosol)
   Genes: fadB [G2583_4644] or fadJ [G2583_2877]

11. Acyl-CoA dehydrogenase (tetradecanoyl-CoA), EC 1.3.99.3, 1.3.8.9, 1.3.99.-, 1.3.3.6, 1.3.8.8, 1.3.8.7
   FAD + Tetradecanoyl-CoA (n-C14:0CoA) ⇌ FADH2 + Trans-Tetradec-2-enoyl-CoA  (cytosol)
   Genes: fadE [G2583_0257]

12. 3-cis-2-trans-enoyl-CoA isomerase, EC 5.3.3.8
   Tetradecenoyl-CoA (n-C14:1CoA) ⇌ Trans-Tetradec-2-enoyl-CoA  (cytosol)
   Genes: fadB [G2583_4644]

13. 3-hydroxyacyl-CoA dehydratase (3-hydroxytetradecanoyl-CoA), EC 4.2.1.17, 4.2.1.74
   (S)-3-Hydroxytetradecanoyl-CoA ⇌ H2O + Trans-Tetradec-2-enoyl-CoA  (cytosol)
   Genes: fadB [G2583_4644] or fadJ [G2583_2877]

14. Acyl-CoA dehydrogenase (octadecanoyl-CoA)
   FAD + Stearoyl-CoA (n-C18:0CoA) ⇌ FADH2 + Trans-Octadec-2-enoyl-CoA  (cytosol)
   Genes: fadE [G2583_0257]

15. 3-cis-2-trans-enoyl-CoA isomerase, EC 5.3.3.8
   Octadecenoyl-CoA (n-C18:1CoA) ⇌ Trans-Octadec-2-enoyl-CoA  (cytosol)
   Genes: fadB [G2583_4644]

16. 3-hydroxyacyl-CoA dehydratase (3-hydroxyoctadecanoyl-CoA), EC 4.2.1.134, 4.2.1.17
   (S)-3-Hydroxyoctadecanoyl-CoA ⇌ H2O + Trans-Octadec-2-enoyl-CoA  (cytosol)
   Genes: fadB [G2583_4644] or fadJ [G2583_2877]

17. 3-cis-2-trans-enoyl-CoA isomerase, EC 5.3.3.8
   Hexadecenoyl-CoA (n-C16:1CoA) ⇌ Trans-Hexadec-2-enoyl-CoA  (cytosol)
   Genes: fadB [G2583_4644]

18. Acyl-CoA dehydrogenase (hexadecanoyl-CoA), EC 1.3.99.3, 1.3.8.9, 1.3.99.-, 1.3.3.6, 1.3.8.8, 1.3.8.7
   FAD + Palmitoyl-CoA (n-C16:0CoA) ⇌ FADH2 + Trans-Hexadec-2-enoyl-CoA  (cytosol)
   Genes: fadE [G2583_0257]

19. 3-hydroxyacyl-CoA dehydratase (3-hydroxyhexadecanoyl-CoA), EC 4.2.1.17, 4.2.1.74
   (S)-3-Hydroxyhexadecanoyl-CoA ⇌ H2O + Trans-Hexadec-2-enoyl-CoA  (cytosol)
   Genes: fadB [G2583_4644] or fadJ [G2583_2877]

20. 3-cis-2-trans-enoyl-CoA isomerase, EC 5.3.3.8
   Octadecenoyl-CoA (n-C18:1CoA) → Trans-Octadec-2-enoyl-CoA  (cytosol)
   Genes: fadB [G2583_4644]

21. 3-cis-2-trans-enoyl-CoA isomerase, EC 5.3.3.8
   Hexadecenoyl-CoA (n-C16:1CoA) → Trans-Hexadec-2-enoyl-CoA  (cytosol)
   Genes: fadB [G2583_4644]

22. 3-cis-2-trans-enoyl-CoA isomerase, EC 5.3.3.8
   Tetradecenoyl-CoA (n-C14:1CoA) → Trans-Tetradec-2-enoyl-CoA  (cytosol)
   Genes: fadB [G2583_4644]

23. Acetyl-CoA C-acetyltransferase, EC 2.3.1.9
   2 Acetyl-CoA ⇌ Acetoacetyl-CoA + CoA  (cytosol)
   Genes: fadI [G2583_2878] or fadA [G2583_4643]

24. 3-hydroxyacyl-CoA dehydrogenase (acetoacetyl-CoA), EC 1.1.1.35
   Acetoacetyl-CoA + H+ + NADH ⇌ (S)-3-Hydroxybutanoyl-CoA + NAD+  (cytosol)
   Genes: fadB [G2583_4644] or fadJ [G2583_2877]

25. 3-hydroxyacyl-CoA dehydrogenase (acetoacetyl-CoA), EC 1.1.1.35
   (S)-3-Hydroxybutanoyl-CoA + NAD+ → Acetoacetyl-CoA + H+ + NADH  (cytosol)
   Genes: fadB [G2583_4644] or fadJ [G2583_2877]

26. Acetyl-CoA C-acyltransferase (butanoyl-CoA) (r), EC 2.3.1.9, 2.3.1.16
   Acetyl-CoA + Butanoyl-CoA ⇌ 3-Oxohexanoyl-CoA + CoA  (cytosol)
   Genes: fadI [G2583_2878] or fadA [G2583_4643]

27. 3-hydroxyacyl-CoA dehydrogenase (3-oxohexanoyl-CoA), EC 1.1.1.35, 1.1.1.211
   3-Oxohexanoyl-CoA + H+ + NADH ⇌ (S)-3-Hydroxyhexanoyl-CoA + NAD+  (cytosol)
   Genes: fadB [G2583_4644] or fadJ [G2583_2877]

28. 3-hydroxyacyl-CoA dehydrogenase (3-oxohexanoyl-CoA), EC 1.1.1.35, 1.1.1.211
   (S)-3-Hydroxyhexanoyl-CoA + NAD+ → 3-Oxohexanoyl-CoA + H+ + NADH  (cytosol)
   Genes: fadB [G2583_4644] or fadJ [G2583_2877]

29. Acetyl-CoA C-acyltransferase (hexanoyl-CoA) (r), EC 2.3.1.9
   Acetyl-CoA + Hexanoyl-CoA (n-C6:0CoA) ⇌ 3-Oxooctanoyl-CoA + CoA  (cytosol)
   Genes: fadI [G2583_2878] or fadA [G2583_4643]

30. 3-hydroxyacyl-CoA dehydrogenase (3-oxooctanoyl-CoA), EC 1.1.1.35, 1.1.1.211
   3-Oxooctanoyl-CoA + H+ + NADH ⇌ (S)-3-Hydroxyoctanoyl-CoA + NAD+  (cytosol)
   Genes: fadB [G2583_4644] or fadJ [G2583_2877]

31. 3-hydroxyacyl-CoA dehydrogenase (3-oxooctanoyl-CoA), EC 1.1.1.35, 1.1.1.211
   (S)-3-Hydroxyoctanoyl-CoA + NAD+ → 3-Oxooctanoyl-CoA + H+ + NADH  (cytosol)
   Genes: fadJ [G2583_2877] or fadB [G2583_4644]

32. Acetyl-CoA C-acyltransferase (octanoyl-CoA) (r), EC 2.3.1.9, 2.3.1.16
   Acetyl-CoA + Octanoyl-CoA (n-C8:0CoA) ⇌ 3-Oxodecanoyl-CoA + CoA  (cytosol)
   Genes: fadI [G2583_2878] or fadA [G2583_4643]

33. 3-hydroxyacyl-CoA dehydrogenase (3-oxodecanoyl-CoA), EC 1.1.1.35, 1.1.1.211
   3-Oxodecanoyl-CoA + H+ + NADH ⇌ (S)-3-Hydroxydecanoyl-CoA + NAD+  (cytosol)
   Genes: fadB [G2583_4644] or fadJ [G2583_2877]

34. 3-hydroxyacyl-CoA dehydrogenase (3-oxodecanoyl-CoA), EC 1.1.1.35, 1.1.1.211
   (S)-3-Hydroxydecanoyl-CoA + NAD+ → 3-Oxodecanoyl-CoA + H+ + NADH  (cytosol)
   Genes: fadB [G2583_4644] or fadJ [G2583_2877]

35. Acetyl-CoA carboxylase, EC 6.4.1.2
   Acetyl-CoA + ATP + Bicarbonate → ADP + H+ + Malonyl CoA + Phosphate  (cytosol)
   Genes: accA [G2583_0188] and accD [G2583_2853] and accB [G2583_3974] and accC [G2583_3975]

36. Malonyl-CoA-ACP transacylase, EC 2.3.1.85, 2.3.1.86, 2.3.1.0, 2.3.1.39, 2.3.1.-
   Acyl carrier protein + Malonyl CoA ⇌ CoA + Malonyl-[acyl-carrier protein]  (cytosol)
   Genes: acpP [G2583_1354] and fabD [G2583_1352]

37. Beta-ketoacyl-ACP synthase, EC 2.3.1.180, 2.3.1.85, 2.3.1.86, 2.3.1.179, 2.3.1.-, 2.3.1.41
   Acetyl-ACP + H+ + Malonyl-[acyl-carrier protein] → Acyl carrier protein + Acetoacetyl-ACP + CO2  (cytosol)
   Genes: fabB [G2583_2860] or fabF [G2583_1355]

38. Acetyl-CoA ACP transacylase, EC 2.3.1.180, 2.3.1.85, 2.3.1.86, 2.3.1.179, 2.3.1.-, 2.3.1.38, 2.3.1.41
   Acyl carrier protein + Acetyl-CoA ⇌ Acetyl-ACP + CoA  (cytosol)
   Genes: acpP [G2583_1354] and fabH [G2583_1351]

39. Beta-ketoacyl-ACP synthase (2), EC 2.3.1.180
   Acetyl-CoA + H+ + Malonyl-[acyl-carrier protein] → Acetoacetyl-ACP + CO2 + CoA  (cytosol)
   Genes: fabH [G2583_1351]

40. Malonyl-ACP decarboxylase, EC 4.1.1.87
   H+ + Malonyl-[acyl-carrier protein] → Acetyl-ACP + CO2  (cytosol)
   Genes: fabB [G2583_2860]

41. Acetyl-CoA C-acyltransferase (decanoyl-CoA) (r), EC 2.3.1.9
   Acetyl-CoA + Decanoyl-CoA (n-C10:0CoA) ⇌ 3-Oxododecanoyl-CoA + CoA  (cytosol)
   Genes: fadI [G2583_2878] or fadA [G2583_4643]

42. 3-hydroxyacyl-CoA dehydrogenase (3-oxododecanoyl-CoA), EC 1.1.1.35, 1.1.1.211
   3-Oxododecanoyl-CoA + H+ + NADH ⇌ (S)-3-Hydroxydodecanoyl-CoA + NAD+  (cytosol)
   Genes: fadB [G2583_4644] or fadJ [G2583_2877]

43. 3-hydroxyacyl-CoA dehydrogenase (3-oxododecanoyl-CoA), EC 1.1.1.35, 1.1.1.211
   (S)-3-Hydroxydodecanoyl-CoA + NAD+ → 3-Oxododecanoyl-CoA + H+ + NADH  (cytosol)
   Genes: fadB [G2583_4644] or fadJ [G2583_2877]

44. Acetyl-CoA C-acyltransferase (dodecanoyl-CoA) (r), EC 2.3.1.9, 2.3.1.16
   Acetyl-CoA + Dodecanoyl-CoA (n-C12:0CoA) ⇌ 3-Oxotetradecanoyl-CoA + CoA  (cytosol)
   Genes: fadI [G2583_2878] or fadA [G2583_4643]

45. 3-hydroxyacyl-CoA dehydrogenase (3-oxotetradecanoyl-CoA), EC 1.1.1.35, 1.1.1.211
   3-Oxotetradecanoyl-CoA + H+ + NADH ⇌ (S)-3-Hydroxytetradecanoyl-CoA + NAD+  (cytosol)
   Genes: fadB [G2583_4644] or fadJ [G2583_2877]

46. 3-hydroxyacyl-CoA dehydrogenase (3-oxotetradecanoyl-CoA), EC 1.1.1.35, 1.1.1.211
   (S)-3-Hydroxytetradecanoyl-CoA + NAD+ → 3-Oxotetradecanoyl-CoA + H+ + NADH  (cytosol)
   Genes: fadB [G2583_4644] or fadJ [G2583_2877]

47. Acetyl-CoA C-acyltransferase (tetradecanoyl-CoA) (r), EC 2.3.1.9, 2.3.1.16, 2.3.1.155
   Acetyl-CoA + Tetradecanoyl-CoA (n-C14:0CoA) ⇌ 3-Oxohexadecanoyl-CoA + CoA  (cytosol)
   Genes: fadI [G2583_2878] or fadA [G2583_4643]

48. 3-hydroxyacyl-CoA dehydrogenase (3-oxohexadecanoyl-CoA), EC 1.1.1.35, 1.1.1.211
   3-Oxohexadecanoyl-CoA + H+ + NADH ⇌ (S)-3-Hydroxyhexadecanoyl-CoA + NAD+  (cytosol)
   Genes: fadB [G2583_4644] or fadJ [G2583_2877]

49. 3-hydroxyacyl-CoA dehydrogenase (3-oxohexadecanoyl-CoA), EC 1.1.1.35, 1.1.1.211
   (S)-3-Hydroxyhexadecanoyl-CoA + NAD+ → 3-Oxohexadecanoyl-CoA + H+ + NADH  (cytosol)
   Genes: fadB [G2583_4644] or fadJ [G2583_2877]

50. Acetyl-CoA acyltransferase (hexadecanoyl-CoA), (r)
   3-Oxooctadecanoyl-CoA + CoA ⇌ Acetyl-CoA + Palmitoyl-CoA (n-C16:0CoA)  (cytosol)
   Genes: fadI [G2583_2878] or fadA [G2583_4643]

51. 3-hydroxyacyl-CoA dehydrogenase (3-oxooctadecanoyl-CoA), peroxisomal, EC 1.1.1.35
   3-Oxooctadecanoyl-CoA + H+ + NADH ⇌ (S)-3-Hydroxyoctadecanoyl-CoA + NAD+  (cytosol)
   Genes: fadB [G2583_4644] or fadJ [G2583_2877]

52. 3-hydroxyacyl-CoA dehydrogenase (3-oxooctadecanoyl-CoA), EC 1.1.1.35
   (S)-3-Hydroxyoctadecanoyl-CoA + NAD+ → 3-Oxooctadecanoyl-CoA + H+ + NADH  (cytosol)
   Genes: fadB [G2583_4644] or fadJ [G2583_2877]

Genes: fadI, fadA, accA, accD, accB, accC, fadE, acpP, fabH, fadB, fadJ, fabB, fabF, fabD

Subsystem: Membrane Lipid Metabolism